Organism: Bacillus licheniformis DSM 13
Source: RegPrecise 3
Regulator type: Transcription factor
Regulation mode: activator
Size: 4 genes in 1 operons
Method: comparative genomics reconstruction; positions are relative to the first gene's start codon

Regulated operons:
- feuA-feuB-feuC-besA. Site: TCCATTT-(16)-TCCATGG at -101 (score 7.5). Genes: feuA (BLi03906): Ferric?bacillibactin ABC transporter substrate-binding protein; feuB (BLi03905): Ferric?bacillibactin ABC transporter permease; feuC (BLi03904): Ferric?bacillibactin ABC transporter permease; besA (BLi03903): Ferri-bacillibactin esterase.

Regulon: Btr regulon
Biological process: Iron homeostasis
Effector: Bacillibactin; Fe-Bacillibactin
Regulator family: AraC
Regulator locus tag: BLi03907
Regulog: Btr - Bacillales
